CellML model, repository y-d-yamashita/CellML-Compiler: Luo-Rudy Mammalian Ventricular Model I 1991

Publication: PMID 1709839

This model has been curated and unit checked and is known to replicate the published results in PCEnv and COR. A PCEnv session is also available for this model.
In 1991, Ching-hsing Luo and Yoram Rudy published a mathematical model of the ventricular cardiac action potential. This original model is the first of the two Luo-Rudy models, and it has subsequently come to be known as the Luo-Rudy I model. It is a significant update of the Beeler-Reuter mammalian ventricular model (1977) (see the figure below), and like the the Beeler-Reuter model, the Luo-Rudy I model uses Hodgkin-Huxley type equations to calculate ionic currents.
The complete original paper reference is cited below:
A Model of the Ventricular Cardiac Action Potential - Depolarisation, Repolarisation and Their Interaction, Ching-hsing Luo and Yoram Rudy, 1991 Circulation Research , 68, 1501-1526. PubMed ID: 1709839
The membrane physically contains the currents, as indicated by the blue arrows in . The currents act independently and are not connected to each other. Four of the channels encapsulate and contain further components which represent activation and inactivation gates. The addition of an encapsulation relationship informs modellers and processing software that the gates are important parts of the current model. It also prevents any other components that aren't also encapsulated by the parent component from connecting to its gates, effectively hiding them from the rest of the model.
The breakdown of the model into components and the definition of encapsulation and containment relationships between them is somewhat arbitrary. When considering how a model should be broken into components, modellers are encouraged to consider which parts of a model might be re-used and how the physiological elements of the system being modelled are naturally bounded. Containment relationships should be used to provide simple rendering information for processing software (ideally, this will correspond to the layout of the physical system), and encapsulation should be used to group sets of components into sub-models.

Component membrane
  values: V = -83.853 millivolt, R = 8314 joule per kilomole kelvin, T = 310 kelvin, F = 96484.6 coulomb per mole, C = 1 microF per cm2, stim_start = 100 millisecond, stim_end = 1e+11 millisecond, stim_period = 1000 millisecond, stim_duration = 2 millisecond, stim_amplitude = -25.5 microA per cm2
  I_stim = {stim_amplitude if time >= stim_start and time <= stim_end and time - stim_start - floor((time - stim_start) / stim_period) * stim_period <= stim_duration; otherwise 0}
  d(V)/dtime = (-1) / C * (I_stim + i_Na + i_si + i_K + i_K1 + i_Kp + i_b)
Component fast_sodium_current
  values: g_Na = 23 milliS per cm2
  E_Na = R * T / F * ln(Nao / Nai)
  i_Na = g_Na * m^3 * h * j * (V - E_Na)
Component fast_sodium_current_m_gate
  values: m = 0.00187018
  alpha_m = 0.32 * (V + 47.13) / (1 - exp((-0.1) * (V + 47.13)))
  beta_m = 0.08 * exp((-V) / 11)
  d(m)/dtime = alpha_m * (1 - m) - beta_m * m
Component fast_sodium_current_h_gate
  values: h = 0.980471
  alpha_h = {0.135 * exp((80 + V) / (-6.8)) if V < -40; otherwise 0}
  beta_h = {3.56 * exp(0.079 * V) + 310000 * exp(0.35 * V) if V < -40; otherwise 1 / (0.13 * (1 + exp((V + 10.66) / (-11.1))))}
  d(h)/dtime = alpha_h * (1 - h) - beta_h * h
Component fast_sodium_current_j_gate
  values: j = 0.987671
  alpha_j = {((-127140) * exp(0.2444 * V) - 3.474e-05 * exp((-0.04391) * V)) * (V + 37.78) / (1 + exp(0.311 * (V + 79.23))) if V < -40; otherwise 0}
  beta_j = {0.1212 * exp((-0.01052) * V) / (1 + exp((-0.1378) * (V + 40.14))) if V < -40; otherwise 0.3 * exp((-2.535e-07) * V) / (1 + exp((-0.1) * (V + 32)))}
  d(j)/dtime = alpha_j * (1 - j) - beta_j * j
Component slow_inward_current
  E_si = 7.7 - 13.0287 * ln(Cai / 1)
  i_si = 0.09 * d * f * (V - E_si)
Component slow_inward_current_d_gate
  values: d = 0.00316354
  alpha_d = 0.095 * exp((-0.01) * (V - 5)) / (1 + exp((-0.072) * (V - 5)))
  beta_d = 0.07 * exp((-0.017) * (V + 44)) / (1 + exp(0.05 * (V + 44)))
  d(d)/dtime = alpha_d * (1 - d) - beta_d * d
Component slow_inward_current_f_gate
  values: f = 0.994279
  alpha_f = 0.012 * exp((-0.008) * (V + 28)) / (1 + exp(0.15 * (V + 28)))
  beta_f = 0.0065 * exp((-0.02) * (V + 30)) / (1 + exp((-0.2) * (V + 30)))
  d(f)/dtime = alpha_f * (1 - f) - beta_f * f
Component time_dependent_potassium_current
  values: PR_NaK = 0.01833
  g_K = 0.282 * sqrt(Ko / 5.4)
  E_K = R * T / F * ln((Ko + PR_NaK * Nao) / (Ki + PR_NaK * Nai))
  i_K = g_K * X * Xi * (V - E_K)
Component time_dependent_potassium_current_X_gate
  values: X = 0.166477
  alpha_X = 0.0005 * exp(0.083 * (V + 50)) / (1 + exp(0.057 * (V + 50)))
  beta_X = 0.0013 * exp((-0.06) * (V + 20)) / (1 + exp((-0.04) * (V + 20)))
  d(X)/dtime = alpha_X * (1 - X) - beta_X * X
Component time_dependent_potassium_current_Xi_gate
  Xi = {2.837 * (exp(0.04 * (V + 77)) - 1) / ((V + 77) * exp(0.04 * (V + 35))) if V > -100; otherwise 1}
Component time_independent_potassium_current
  g_K1 = 0.6047 * sqrt(Ko / 5.4)
  E_K1 = R * T / F * ln(Ko / Ki)
  i_K1 = g_K1 * K1_infinity * (V - E_K1)
Component time_independent_potassium_current_K1_gate
  alpha_K1 = 1.02 / (1 + exp(0.2385 * (V - E_K1 - 59.215)))
  beta_K1 = (0.49124 * exp(0.08032 * (V + 5.476 - E_K1)) + 1 * exp(0.06175 * (V - (E_K1 + 594.31)))) / (1 + exp((-0.5143) * (V - E_K1 + 4.753)))
  K1_infinity = alpha_K1 / (alpha_K1 + beta_K1)
Component plateau_potassium_current
  values: g_Kp = 0.0183 milliS per cm2
  E_Kp = E_K1
  Kp = 1 / (1 + exp((7.488 - V) / 5.98))
  i_Kp = g_Kp * Kp * (V - E_Kp)
Component background_current
  values: E_b = -59.87 millivolt, g_b = 0.03921 milliS per cm2
  i_b = g_b * (V - E_b)
Component ionic_concentrations
  values: Nao = 140 millimolar, Nai = 18 millimolar, Ki = 145 millimolar, Ko = 5.4 millimolar
Component intracellular_calcium_concentration
  values: Cai = 0.0002 millimolar
  d(Cai)/dtime = (-0.0001) / 1 * i_si + 0.07 * (0.0001 - Cai)